EC 1.1.1.50: 3alpha-hydroxysteroid 3-dehydrogenase (Si-specific) (BRENDA) (part 8 of 9)

Cloning:
- co-expression of the enzyme with the LXR alpha receptor in HuH7 and HepG2 cells; Homo sapiens [Stayrook 2008]
- D249A, D249S, and D249K mutants are expressed in Escherichia coli BL21(DE3) cells; Comamonas testosteroni [Hwang 2009]
- expressed in COS-7 cells; Mus musculus [Hidai 2009]
- expressed in COS1 cells; Rattus norvegicus [Guo 2017]
- expressed in Escherichia coli BL21 (DE3) cells; Comamonas testosteroni [Chang 2009]
- expressed in Hu-H7 cells and Hep-G2 cells; Homo sapiens [Stayrook 2008]
- expression in baculovirus system with Sf9 cells; Homo sapiens [Chetyrkin 2001]
- expression in Cos-1 cells; Homo sapiens, Rattus norvegicus [Yee 2006, Wu 2017]
- expression in Escherichia coli; Homo sapiens, Rattus norvegicus, Pseudomonas sp., Comamonas testosteroni [Biswas 1997, Ueda 2004a, Kataoka 2006, Chang 2010]
- expression in Escherichia coli BL21 (DE3); Comamonas testosteroni [Hwang 2019]
- expression of His-tagged wild-type and mutant enzymes in Escherichia coli; Comamonas testosteroni [Hoffmann 2007]
- expression of isozyme AKR1C2 in Escherichia coli; Homo sapiens [Penning 2003]
- expression of isozymes AKR1C1-4 in Escherichia coli; Homo sapiens [Jin 2003]
- expression of type II isoform in Escherichia coli; Homo sapiens [Lin 1997]
- expression of wild-type and mutant AKR1C17s in Escherichia coli strain BL21(DE3); Rattus norvegicus [Sanai 2007]
- expression of wild-type and mutant enzymes in Escherichia coli; Rattus norvegicus [Penning 2003]
- expression of wild-type and mutant enzymes in Escherichia coli strain BL21(DE3); Comamonas testosteroni [Chang 2007]
- from human cDNA library, expression as GST-fusion protein in Escherichia coli strain BL21(DE3); Homo sapiens [Trauger 2002]
- gene hsdA, recombinant expression of His-tagged and untagged enzyme in Escherchia coli strain BL21(DE3); Comamonas testosteroni [Yang 2015]
- isozymes AKR1C1-AKR1C4, genetic organization, transient expression in COS-1 cells; Homo sapiens [Penning 2004]
- overexpression as His-tagged fusion protein in Escherichia coli; Comamonas testosteroni [Maser 2000]
- overexpression in Escherichia coli; Eubacterium sp., Comamonas testosteroni [Mallonee 1995, Hwang 2019]
- overexpression in Escherichia coli strain C41(DE3); Homo sapiens [Jin 2006]
- overexpression of AKR1C9 in Escherichia coli; Rattus norvegicus [Azzarello 2008]
- overexpression of GST-tagged enzyme in Escherichia coli strain BL21(DE3)pLysS; Homo sapiens [Zhang 2014]
- overexpression of His-tagged wild-type and mutant enzymes in Escherichia coli strain BL21(DE3); Comamonas testosteroni [Hwang 2005]
- overexpression of isozymes AKR1C1-AKR1C4 in Escherichia coli; Homo sapiens [Steckelbroeck 2004a]
- overexpression of isozymes AKR1C1-AKR1C4 in Escherichia coli C41(DE3); Homo sapiens [Steckelbroeck 2004b]
- overoverexpression with an N-terminal His-tag in Escherichia coli; Pseudomonas sp. B-0831 [Shiota 2018]
- recombinant expression of wild-type and mutant enzymes; Comamonas testosteroni [Hwang 2013]
- sequence comparison and phylogenetic analysis, recombinant expression of His-tagged enzyme in Escherichia coli strain BL21(DE3); Pseudomonas aeruginosa [Chen 2015]
- stable expression of AKR1C2 and AKR1C3 in androgen insensitive human prostate cancer PC-3 cells; Homo sapiens [Wang 2008]
- stable expression of wild-type and mutant enzymes in HEK-293 cells; Rattus norvegicus [Papari-Zareei 2006]
- subclones revealed enzyme function in inflammation due to sequence homology to hydroxyprostaglandin dehydrogenase, prostaglandin F2alpha synthase; Rattus norvegicus [Pawlowski 1991]
- transient functional expression in COS-1 cells, stable functional expression in PC-3 cells and in LNCaP cells; Homo sapiens [Rizner 2003]

Purification:
- metal-chelate chromatography; Comamonas testosteroni [Hwang 2009]
- micro-purification procedure; Rattus norvegicus [Campbell 1990]
- multiple forms; Rattus norvegicus [Ikeda 1984]
- Ni-NTA column chromatography; Comamonas testosteroni [Chang 2009]
- partial; Eubacterium sp., Rattus norvegicus [Mallonee 1995, Boutin 1986, Inano 1977, Golf 1976]
- recombinant enzyme from Escherichia coli; Pseudomonas sp. [Kataoka 2006]
- recombinant enzyme from Escherichia coli strain C41(DE3) in a successive chromatographic procedure, to homogeneity; Homo sapiens [Jin 2006]
- recombinant enzymes from Escherichia coli by DE52 and Blue Sepharose chromatography; Homo sapiens [Steckelbroeck 2004a]
- recombinant from Escherichia coli; Homo sapiens [Lin 1997]
- recombinant GST-fusion protein from Escherichia coli by affinity chromatography on a glutathione resin, cleavage of the GST-tag by thrombin; Homo sapiens [Trauger 2002]
- recombinant GST-tagged enzyme from Escherichia coli strain BL21(DE3)pLysS by glutathione affinity chromatography, cleavage of the tag by thrombin, and anion exchange chromatography; Homo sapiens [Zhang 2014]
- recombinant His-tagged and untagged enzyme from Escherchia coli strain BL21(DE3) nickel affinity chromatography, and by deoxycholic acid affinity chromatography, respectively, the latter to 94-98% purity. Deoxycholic acid is linked to the resin Sepharose 4B with the aid of the spacers as cyanuric chloride and ethanediamine. Adsorption analysis by adapting the adsorption isotherm to a specific binding model, the Scatchard analysis model, overview. Comparison of purification methods between synthetic affinity medium and Ni2+-Sepharose column; Comamonas testosteroni [Yang 2015]
- recombinant His-tagged enzyme from Escherichia coli strain BL21(DE3) by nickel affinity chromatography; Pseudomonas aeruginosa [Chen 2015]
- recombinant His-tagged wild-type and mutant enzymes from Escherichia coli by nickel affinity chromatography; Comamonas testosteroni [Hoffmann 2007]
- recombinant His-tagged wild-type and mutant enzymes from Escherichia coli strain BL21(DE3) by nickel affinity chromatography, and gel filtration to homogeneity; Comamonas testosteroni [Hwang 2005]
- recombinant isozymes AKR1C1-AKR1C4 from Escherichia coli by DE52 ion exchange and Blue Sepharose chromatography, to homogeneity; Homo sapiens [Steckelbroeck 2004b]
- recombinant wild-type and mutant AKR1C17s from Escherichia coli strain BL21(DE3); Rattus norvegicus [Sanai 2007]
- recombinant wild-type and mutant enzymes; Comamonas testosteroni [Hwang 2013]
- recombinant wild-type and mutant enzymes from Escherichia coli; Rattus norvegicus [Penning 2003]
- recombinant wild-type and mutant enzymes ifrom Escherichia coli strain BL21(DE3); Comamonas testosteroni [Chang 2007]
- recombinant, His-tagged from Escherichia coli; Comamonas testosteroni [Maser 2000]
- three forms I, II, III; Rattus norvegicus [Stolz 1987]

Renaturation:
- thermal and urea-induced unfolding profiles for wild-type and mutant enzymes appear as a two-state transition and three-state transition, respectively; Comamonas testosteroni [Hwang 2009]

Application:
- analysis (engineering of 3alpha-hydrosteroid biosensor for androsterone determination by immobilizing the enzyme 3alpha-hydroxysteroid dehydrogenase in a composite electrode platform constituted of a mixture of multi-walled carbon nanotubes, octylpyridiniumhexafluorophosphate ionic liquid and NAD+ cofactor.This configuration allows the fast, sensitive and stable electrochemical detection of the NADH generated in the enzyme reaction. Reaction is linear for androsterone in the 0.510 microM concentration range. The detection limit achieved is 0.15 microM); Comamonas testosteroni [Mundaca 2012]
- analysis (replacement of hsdA gene by the green fluorescent protein gene inserted downstream from the hsdA regulatory region and use of the resulting strain as fluorescence based biosensor system for steroid determination. With this cell-based system, testosterone can be determined in a range between 57 and 450 ng/ml, estradiol between 1.6 and 12.8 ng/ml, and cholesterol between 19.3 and 154.4 ng/nl. The sensitivity of this bioassay can be further increased by using only the cytosol of the mutant. With the resulting cell-free system testosterone is determined in a range between 28 and 219 pg/ml, estradiol between 0.029 and 0.430 fg/ml, and cholesterol between 9.7 and 77.2 fg/ml. The recovery ratio of the extraction is around 95% and the maximum fluorescence signals are obtained as early as after 30 min. Limitations of the established steroid biosensor system are quenching at higher steroid concentrations and the relatively high background of fluorescence); Comamonas testosteroni [Xiong 2009b]
- biotechnology (transfection of cells with plasmids encoding a 3alpha-hydroxysteroid dehydrogenase-Del1 deposition domain fusion protein. The Del1 deposition domain immobilizes the enzyme in the extracellular matrix without interfering with its enzymatic activity. Extracellular matrix conditioned by cells transfected with 3alpha-hydroxysteroid dehydrogenase-Del1 deposition domain fusion significantly suppresses the growth of otherwise untreated LNCaP cells); Homo sapiens [Hidai 2009]
- drug development (the enzyme is a target for treatment of chronic pain in neuropathic diseases, overview); Rattus norvegicus [Meyer 2008]
- environmental protection (the mutant Comamonas testosteroni strain CT-GFP5-1 can be used as a sensitive biosensor system for steroid determination in the environment); Comamonas testosteroni [Xiong 2009b]
- medicine (enzyme as part of commercial enzyme test kit for bile acid content in serum as an index for hepatic diseases); Pseudomonas sp. [Gao 1998]
- medicine (enzyme is a potential drug target); Homo sapiens [Jin 2003]
- synthesis (the enzyme is useful foe androsterone production in a coupled system with formate dehydrogenase in enhancing Tris-HCl/co-solvent 1-butyl-3-methylimidazolium L-lactate, at pH 7.6 and 25°C, method optimization, overview); Comamonas testosteroni [Okochi 2006]
- synthesis (the enzyme is useful in reductive production of steroids. In a coupled-enzyme system comprising HSDH and formate dehydrogenase, a twofold increase in production rate of androsterone is obtained when utilizing 1-butyl-3-methylimidazolium L-lactate with NADH regeneration); Comamonas testosteroni [Okochi 2006]

Names used:
- cf. 1.1.1.213, the enzyme belongs to the aldo-keto reductase subfamily AKR1C; Homo sapiens [Steckelbroeck 2006]
- cf. EC 1.1.1.184; Comamonas testosteroni [Hwang 2005]
- cf. EC 1.1.1.213; Rattus norvegicus, Comamonas testosteroni, Homo sapiens [Papari-Zareei 2006, Okochi 2006, Uwai 2008, Chang 2007, Azzarello 2008, Meyer 2008]
- cf. EC 1.1.1.213, the enzyme belongs to the AKR1C family; Pseudomonas sp. [Nakamura 2006]
- cf. EC 1.1.1.213, the enzyme belongs to the aldo-keto reductase subfamily AKR1C; Homo sapiens [Steckelbroeck 2006]
- cf. EC 1.1.1.213, the enzyme belongs to the aldo-keto reductase, AKR, superfamily; Homo sapiens [Yee 2006]
- cf. EC 1.1.1.213, the enzyme belongs to the short chain dehydrogenase/reductase protein superfamily; Comamonas testosteroni [Hoffmann 2007]
- cf. EC 1.1.1.213, the enzyme belongs to the short-chain dehydrogenase/reductase family; Rattus norvegicus [Sanai 2007]
- cf. EC 1.1.1.213, the enzyme is a member of the aldo-keto reductase superfamily; Rattus norvegicus [Cooper 2007]
- enzyme belongs to the AKR1C subfamily of the AKR superfamily of enzymes; Homo sapiens [Rizner 2003]
- enzyme belongs to the aldo-keto reductase AKR superfamily; Rattus norvegicus, Homo sapiens [Heredia 2003, Yee 2004]
- enzyme belongs to the aldo-keto reductase superfamily; Homo sapiens, Rattus norvegicus [Jin 2003, Penning 2003]
- enzymes belongs to the aldo-keto reductase superfamily; Homo sapiens [Penning 2003]
- the enzyme belongs to the short-chain dehydrogenase/reductase, SDR, superfamily; Pseudomonas sp. [Kataoka 2006]
- the isozymes belong to the AKR1C subfamily of the aldo-keto-reductase AKR superfamily; Homo sapiens [Penning 2004, Steckelbroeck 2004b]
- 3 alpha-hydroxysteroid dehydrogenase; Homo sapiens [Stayrook 2008]
- 3 alphaHD; Mus musculus [Hidai 2009]
- 3-alpha hydroxysteroid dehydrogenase type 3; Homo sapiens [Zhang 2014]
- 3alpha-HSD; Pseudomonas sp., Homo sapiens, Rattus norvegicus, Ictalurus punctatus, Comamonas testosteroni, Pseudomonas aeruginosa [Ueda 2004a, Trauger 2002, Usami 2002, Heredia 2003, Steckelbroeck 2004a, Lou 2002, Penning 2003, Kataoka 2006, Uwai 2008, Cooper 2007, Mundaca 2012, Yang 2015, Chen 2015]
- 3alpha-HSD/CR; Comamonas testosteroni [Hwang 2005, Chang 2007, Hoffmann 2007, Hwang 2009, Xiong 2009a, Xiong 2009b, Hwang 2013, Hwang 2017, Hwang 2019]
- 3alpha-HSD3; Homo sapiens [Zhang 2014, Zhang 2016]
- 3alpha-HSOR; Rattus norvegicus [Meyer 2008, Yunes 2015]
- 3alpha-hydroxysteroid dehydrogenase; Pseudomonas sp., Homo sapiens, Rattus norvegicus, Comamonas testosteroni, Ictalurus punctatus, Mus musculus, Pseudomonas aeruginosa, Pseudomonas sp. B-0831 [Ueda 2004a, Trauger 2002, Jin 2003, Heredia 2003, Rizner 2003, Yee 2004, Steckelbroeck 2004a, Ueda 2004b, Lou 2002, Penning 2003, Penning 2004, Kataoka 2006, Nakamura 2006, Okochi 2006, Uwai 2008, Stayrook 2008, Hidai 2009, Yang 2015, Chen 2015, Shiota 2018, Wu 2017, Guo 2017]
- 3alpha-hydroxysteroid dehydrogenase type 3; Homo sapiens [Zhang 2016]
- 3alpha-hydroxysteroid dehydrogenase/carbonyl reductase; Comamonas testosteroni [Hwang 2005, Chang 2007, Hwang 2009, Chang 2009, Xiong 2009a, Xiong 2009b, Hwang 2013, Hwang 2017, Hwang 2019]
- 3alpha-hydroxysteroid oxido-reductase; Rattus norvegicus [Meyer 2008]
- 3alpha-hydroxysteroid oxidoreductase; Rattus norvegicus [Yunes 2015]
- 3alpha-hydroxysteroid oxidoreductase (NADH- and NADPH-linked); Rattus norvegicus [Krause 1980]
- 3alpha-hydroxysteroid-5beta-oxidoreductase; Digitalis purpurea [Seitz 1994]
- 3alpha-OR; Rattus norvegicus [Gao 2002]
- 3alpha-oxidoreductase; Rattus norvegicus [Gao 2002]
- 3alpha/3beta-hydroxysteroid dehydrogenase; Homo sapiens [Steckelbroeck 2004b]
- 3alphaHSD; Homo sapiens, Rattus norvegicus, Pseudomonas sp. [Yee 2004, Papari-Zareei 2006, Nakamura 2006]
- 3HSD; Rattus norvegicus, Comamonas testosteroni [Yee 2004]
- 5alpha-dihydroprogesterone 3alpha-hydroxysteroid oxidoreductase; Rattus norvegicus [Li 1997, Krause 1980]
- 5alpha-dihydroprogesterone 3alpha-hydroxysteroid oxidoreductase (NADH- and NADPH-linked); Rattus norvegicus [Karavolas 1993, Bertics 1984]
- AKR1C; Homo sapiens [Usami 2002, Steckelbroeck 2004a, Penning 2004, Steckelbroeck 2004b]
- AKR1C1; Homo sapiens [Zhang 2014]
- AKR1C1-4; Homo sapiens [Jin 2003]
- AKR1C14; Rattus norvegicus [Guo 2017]
- AKR1C17; Rattus norvegicus [Sanai 2007]
- AKR1C2; Homo sapiens [Trauger 2002, Rizner 2003, Jin 2006, Yee 2006, Wang 2008]
- AKR1C3; Homo sapiens [Yee 2004, Azzarello 2008, Wang 2008]
- AKR1C4; Homo sapiens [Steckelbroeck 2006, Stayrook 2008]
- AKR1C9; Rattus norvegicus [Jin 2003, Heredia 2003, Papari-Zareei 2006, Sanai 2007, Cooper 2007, Azzarello 2008, Wu 2017, Guo 2017]
- aldo-keto reductase 1C2; Homo sapiens [Rizner 2003]
- bile-acid binding protein (i.e. type 3 isozyme AKR1C2); Homo sapiens [Penning 2004]
- chlordecone reductase (i.e. type 1 isozyme AKR1C4); Homo sapiens [Penning 2004]
- DD2 (i.e. type 3 isozyme AKR1C2); Homo sapiens [Penning 2004]
- DD21 (i.e. isozyme AKR1C1); Homo sapiens [Penning 2004]
- dihydrodiol dehydrogenase (i.e. type 1 isozyme AKR1C4); Homo sapiens [Penning 2004]
- HSD; Homo sapiens, Rattus norvegicus [Jin 2003, Penning 2004]
- HSD28; Comamonas testosteroni [Mundaca 2012]
- hsdA; Comamonas testosteroni [Xiong 2009b, Mundaca 2012, Yang 2015]
- HSDH; Comamonas testosteroni [Okochi 2006]
- NAD(P)+-3alpha-hydroxysteroid dehydrogenase; Pseudomonas sp. [Kataoka 2006]
- NAD+-dependent 3alpha-HSD; Rattus norvegicus [Sanai 2007]
- NADP(H)-dependent 3alpha-HSD; Rattus norvegicus [Sanai 2007]
- NADPH:5alpha-dihydroprogesterone 3alpha-hydroxysteroid oxidoreductase; Rattus norvegicus [Campbell 1990]
- prostaglandin F2alpha-synthase (i.e. type 2 isozyme AKR1C3); Homo sapiens [Penning 2004]
- Ps3alphaHSD; Pseudomonas sp. B-0831 [Shiota 2018]
- PT3HSD; Comamonas testosteroni [Yee 2004]
- type 2 3alpha-hydroxysteroid dehydrogenase/type 5 17beta-hydroxysteroid dehydrogenase; Homo sapiens [Azzarello 2008]
- type 3 3alpha-hydroxysteroid dehydrogenase; Homo sapiens [Jin 2006]
- type 5 17beta-hydroxysteroid dehydrogenase (i.e. type 2 isozyme AKR1C3); Homo sapiens [Penning 2004]
- type I 3alpha-HSD; Homo sapiens [Stayrook 2008]

References:
[Mallonee 1995] Mallonee, D.H.; Lijewski, M.A.; Hylemon, P.B. Expression in Escherichia coli and characterization of a bile acid-inducible 3alpha-hydroxysteroid dehydrogenase from Eubacterium sp. strain VPI 12708 (1995), Curr. Microbiol., 30, 259-263.
[Boutin 1986] Boutin, J.A.; Shikita, M.; Talalay, P. Rat liver microsomal 3alpha-hydroxysteroid dehydrogenase and dihydrodiol dehydrogenase: solubilization, separation and partial purification (1986), Biochem. Biophys. Res. Commun., 135, 795-801.
[Ikeda 1984] Ikeda, M.; Hattori, H.; Ikeda, N.; Hayakawa, S.; Ohmori, S. Purification and characterization of the multiple forms of 3alpha-hydroxysteroid dehydrogenase in rat liver cytosol (1984), Hoppe-Seyler's Z. Physiol. Chem., 365, 377-391.
[Inano 1977] Inano, H.; Hayashi, S.; Tamaoki, B. Prostate 3alpha-hydroxysteroid dehydrogenase: its partial purification and properties (1977), J. Steroid Biochem., 8, 41-46.
[Golf 1976] Golf, S.W.; Graef, V.; Nowotny, E. Solubilization and purification of a 3alpha-hydroxysteroid dehydrogenase in rat liver microsomes (1976), Hoppe-Seyler's Z. Physiol. Chem., 357, 35-40.
[Biswas 1997] Biswas, M.G.; Russel, D.W. Expression cloning and characterization of oxidative 17beta- and 3alpha-hydroxysteroid dehydrogenase from rat and human prostate (1997), J. Biol. Chem., 272, 15959-15966.
[Chetyrkin 2001] Chetyrkin, S.V.; Belyaeva, O.V.; Gough, W.H.; Kedishvili, N.Y. Characterization of a novel type of human microsomal 3alpha-hydroxysteroid dehydrogenase (2001), J. Biol. Chem., 276, 22278-22286.
[Campbell 1990] Campbell, J.S.; Karavolas, H.J. Purification of the NADPH:5alpha-dihydroxyprogesterone 3alpha-hydroxysteroid oxidoreductase from female rat pituitary cytosol (1990), J. Steroid Biochem. Mol. Biol., 37, 215-222.
[Maser 2000] Maser, E.; Mobus, E.; Xiong, G. Functional expression, purification, and characterization of 3alpha-hydroxysteroid dehydrogenase/Carbonyl reductase from Comamonas testosteroni (2000), Biochem. Biophys. Res. Commun., 272, 622-628.
[Lin 1997] Lin, H.K.; Jez, J.M.; Schlegel, B.P.; Peehl, D.M.; Pachter, J.A.; Penning, T.M. Expression and characterization of recombinant type 2: 3alpha-hydroxysteroid dehydrogenase (HSD) from human prostate: demonstration of bifunctional 3alpha/17beta-HSD activity and cellular distribution (1997), Mol. Endocrinol., 11, 1971-1984.
[Gao 1998] Gao, X.; Liu, J.; Li, G. Purification and properties of 3alpha-hydroxysteroid dehydrogenase and 3-keto-5beta-steroid-DELTA4-dehydrogenase (1998), Ann. N. Y. Acad. Sci., 864, 383-392.
[Pawlowski 1991] Pawlowski, J.; Huizinga, M.; Penning, T.M. Isolation and partial characterization of a full length cDNA clone for 3alpha-hydroxysteroid dehydrogenase: a potential target enzyme for nonsteroidal anti.inflammatory drugs (1991), Agents Actions, 34, 289-293.
[Stolz 1987] Stolz, A.; Takikawa, H.; Sugiyama, Y.; Kuhlenkamp, J.; Kaplowitz, N. 3alpha-hydroxysteroid dehydrogenase activity of the Y'bile acid binders in rat liver cytosol. Identification, kinetics, and physiologic significance (1987), J. Clin. Invest., 79, 427-434.
[Li 1997] Li, X.; Bertics, P.J.; Karavolas, H.J. Regional distribution of cytosolic and particulate 5alpha-dihydroprogesterone 3alpha-hydroxysteroid oxidoreductases in female rat brain (1997), J. Steroid Biochem. Mol. Biol., 60, 311-318.
[Krause 1980] Krause, J.E.; Karavolas, H.J. Subcellular location of hypothalamic progesterone metabolizing enzymes and evidence for distinct NADH- and NADPH-linked 3alpha-hydroxysteroid oxidoreductase activities (1980), J. Steroid Biochem., 13, 271-280.
[Karavolas 1993] Karavolas, H.J.; Hodges, D.R. Changes in pituitary, hypothalamic and brain progestin-metabolizing enzyme activities during lactation (1993), J. Steroid Biochem. Mol. Biol., 44, 299-303.
[Seitz 1994] Seitz, H.U.; Gaertner, D.E. Enzymes in cardenolide-accumulating shoot cultures of Digitalis purpurea (1994), Plant Cell Tissue Organ Cult., 38, 337-344.
[Bertics 1984] Bertics, P.J.; Edman, C.F.; Karavolas, H.J. Potent inhibition of the hypothalamic progesterone 5alpha-reductase by a 5alpha-dihydroprogesterone analog (1984), J. Biol. Chem., 259, 107-111.
[Ueda 2004a] Ueda, S.; Oda, M.; Imamura, S.; Ohnishi, M. Kinetic study of the enzymatic cycling reaction conducted with 3alpha-hydroxysteroid dehydrogenase in the presence of excessive thio-NAD+ and NADH (2004), Anal. Biochem., 332, 84-89.
[Trauger 2002] Trauger, J.W.; Jiang, A.; Stearns, B.A.; LoGrasso, P.V. Kinetics of allopregnanolone formation catalyzed by human 3alpha-hydroxysteroid dehydrogenase type III (AKR1C2) (2002), Biochemistry, 41, 13451-13459.
[Usami 2002] Usami, N.; Yamamoto, T.; Shintani, S.; Ishikura, S.; Higaki, Y.; Katagiri, Y.; Hara, A. Substrate specificity of human 3(20)alpha-hydroxysteroid dehydrogenase for neurosteroids and its inhibition by benzodiazepines (2002), Biol. Pharm. Bull., 25, 441-445.
[Jin 2003] Jin, Y.; Cooper, W.C.; Penning, T.M. Examination of the differences in structure-function of human and rat 3alpha-hydroxysteroid dehydrogenase (2003), Chem. Biol. Interact., 143-144, 383-392.
[Heredia 2003] Heredia, V.V.; Kruger, R.G.; Penning, T.M. Steroid-binding site residues dictate optimal substrate positioning in rat 3alpha-hydroxysteroid dehydrogenase (3alpha-HSD or AKR1C9) (2003), Chem. Biol. Interact., 143-144, 393-400.
[Rizner 2003] Rizner, T.L.; Lin, H.K.; Peehl, D.M.; Steckelbroeck, S.; Bauman, D.R.; Penning, T.M. Human type 3 3alpha-hydroxysteroid dehydrogenase (aldo-keto reductase 1C2) and androgen metabolism in prostate cells (2003), Endocrinology, 144, 2922-2932.
[Yee 2004] Yee, D.J.; Balsanek, V.; Sames, D. New tools for molecular imaging of redox metabolism: development of a fluorogenic probe for 3a-hydroxysteroid dehydrogenases (2004), J. Am. Chem. Soc., 126, 2282-2283.
[Steckelbroeck 2004a] Steckelbroeck, S.; Jin, Y.; Gopishetty, S.; Oyesanmi, B.; Penning, T.M. Human cytosolic 3alpha-hydroxysteroid dehydrogenases of the aldo-keto reductase superfamily display significant 3beta-hydroxysteroid dehydrogenase activity: implications for steroid hormone metabolism and action (2004), J. Biol. Chem., 279, 10784-10795.
[Ueda 2004b] Ueda, S.; Oda, M.; Imamura, S.; Ohnishi, M. Steady-state kinetic properties of 3alpha-hydroxysteroid dehydrogenase from Pseudomonas sp. B-0831: Steroid substrate specificity and nucleotide cofactor dependency (2004), J. Biol. Macromol., 4, 23-28.
[Gao 2002] Gao, C.Q.; Dhooge, W.S.; Kaufman, J.M.; Weyne, J.J.; Eechaute, W.P. Hypothalamic 5alpha-reductase and 3alpha-oxidoreductase activity in the male rat (2002), J. Steroid Biochem. Mol. Biol., 80, 91-98.
[Lou 2002] Lou, Z.; Johnson, J.V.; James, M.O. Intestinal and hepatic microsomal metabolism of testosterone and progesterone by a 3alpha-hydroxysteroid dehydrogenase to the 3alpha-hydroxy derivatives in the channel catfish, Ictalurus punctatus (2002), J. Steroid Biochem. Mol. Biol., 82, 413-424.
[Penning 2003] Penning, T.M.; Jin, Y.; Heredia, V.V.; Lewis, M. Structure-function relationships in 3alpha-hydroxysteroid dehydrogenases: a comparison of the rat and human isoforms (2003), J. Steroid Biochem. Mol. Biol., 85, 247-255.
[Penning 2004] Penning, T.M.; Jin, Y.; Steckelbroeck, S.; Lanisnik Rizner, T.; Lewis, M. Structure-function of human 3alpha-hydroxysteroid dehydrogenases: genes and proteins (2004), Mol. Cell. Endocrinol., 215, 63-72.
[Steckelbroeck 2004b] Steckelbroeck, S.; Jin, Y.; Oyesanmi, B.; Kloosterboer, H.J.; Penning, T.M. Tibolone is metabolized by the 3alpha/3beta-hydroxysteroid dehydrogenase activities of the four human isozymes of the aldo-keto reductase 1C subfamily: Inversion of stereospecificity with a DELTA5(10)-3-ketosteroid (2004), Mol. Pharmacol., 66, 1702-1711.
[Hwang 2005] Hwang, C.; Chang, Y.; Hsu, C.; Hsu, H.; Li, C.; Pon, H. Mechanistic roles of Ser-114, Tyr-155, and Lys-159 in 3alpha-hydroxysteroid dehydrogenase/carbonyl reductase from Comamonas testosteroni (2005), J. Biol. Chem., 280, 3522-3528.
[Kataoka 2006] Kataoka, S.; Nakamura, S.; Ohkubo, T.; Ueda, S.; Uchiyama, S.; Kobayashi, Y.; Oda, M. Crystallization and preliminary X-ray analysis of the complex of NADH and 3alpha-hydroxysteroid dehydrogenase from Pseudomonas sp. B-0831 (2006), Acta Crystallogr. Sect. F, 62, 569-571.
[Jin 2006] Jin, Y.; Penning, T.M. Multiple steps determine the overall rate of the reduction of 5alpha-dihydrotestosterone catalyzed by human type 3 3alpha-hydroxysteroid dehydrogenase: implications for the elimination of androgens (2006), Biochemistry, 45, 13054-13063.
[Papari-Zareei 2006] Papari-Zareei, M.; Brandmaier, A.; Auchus, R.J. Arginine 276 controls the directional preference of AKR1C9 (rat liver 3alpha-hydroxysteroid dehydrogenase) in human embryonic kidney 293 cells (2006), Endocrinology, 147, 1591-1597.
[Nakamura 2006] Nakamura, S.; Oda, M.; Kataoka, S.; Ueda, S.; Uchiyama, S.; Yoshida, T.; Kobayashi, Y.; Ohkubo, T. Apo- and holo-structures of 3alpha-hydroxysteroid dehydrogenase from Pseudomonas sp. B-0831. Loop-helix transition induced by coenzyme binding (2006), J. Biol. Chem., 281, 31876-31884.
[Okochi 2006] Okochi, M.; Nakagawa, I.; Kobayashi, T.; Hayashi, S.; Furusaki, S.; Honda, H. Enhanced activity of 3alpha-hydroxysteroid dehydrogenase by addition of the co-solvent 1-butyl-3-methylimidazolium (l)-lactate in aqueous phase of biphasic systems for reductive production of steroids (2006), J. Biotechnol., 128, 376-382.
[Steckelbroeck 2006] Steckelbroeck, S.; Oyesanmi, B.; Jin, Y.; Lee, S.H.; Kloosterboer, H.J.; Penning, T.M. Tibolone metabolism in human liver is catalyzed by 3alpha/3beta-hydroxysteroid dehydrogenase activities of the four isoforms of the aldo-keto reductase (AKR)1C subfamily (2006), J. Pharmacol. Exp. Ther., 316, 1300-1309.
[Yee 2006] Yee, D.J.; Balsanek, V.; Bauman, D.R.; Penning, T.M.; Sames, D. Fluorogenic metabolic probes for direct activity readout of redox enzymes: Selective measurement of human AKR1C2 in living cells (2006), Proc. Natl. Acad. Sci. USA, 103, 13304-13309.
[Sanai 2007] Sanai, M.; Endo, S.; Matsunaga, T.; Ishikura, S.; Tajima, K.; El-Kabbani, O.; Hara, A. Rat NAD+-dependent 3alpha-hydroxysteroid dehydrogenase (AKR1C17): a member of the aldo-keto reductase family highly expressed in kidney cytosol (2007), Arch. Biochem. Biophys., 464, 122-129.
[Uwai 2008] Uwai, K.; Konno, N.; Yasuta, Y.; Takeshita, M. Electronic effects of para-substitution on acetophenones in the reaction of rat liver 3alpha-hydroxysteroid dehydrogenase (2008), Bioorg. Med. Chem., 16, 1084-1089.
[Cooper 2007] Cooper, W.C.; Jin, Y.; Penning, T.M. Elucidation of a complete kinetic mechanism for a mammalian hydroxysteroid dehydrogenase (HSD) and identification of all enzyme forms on the reaction coordinate: the example of rat liver 3alpha-HSD (AKR1C9) (2007), J. Biol. Chem., 282, 33484-33493.
[Chang 2007] Chang, Y.H.; Chuang, L.Y.; Hwang, C.C. Mechanism of proton transfer in the 3alpha-hydroxysteroid dehydrogenase/carbonyl reductase from Comamonas testosteroni (2007), J. Biol. Chem., 282, 34306-34314.
[Hoffmann 2007] Hoffmann, F.; Sotriffer, C.; Evers, A.; Xiong, G.; Maser, E. Understanding oligomerization in 3alpha-hydroxysteroid dehydrogenase/carbonyl reductase from Comamonas testosteroni: an in silico approach and evidence for an active protein (2007), J. Biotechnol., 129, 131-139.
[Azzarello 2008] Azzarello, J.; Fung, K.M.; Lin, H.K. Tissue distribution of human AKR1C3 and rat homolog in adult genitourinary system (2008), J. Histochem. Cytochem., 56, 853-861.
[Wang 2008] Wang, S.; Yang, Q.; Fung, K.M.; Lin, H.K. AKR1C2 and AKR1C3 mediated prostaglandin D2 metabolism augments the PI3K/Akt proliferative signaling pathway in human prostate cancer cells (2008), Mol. Cell. Endocrinol., 289, 60-66.
[Stayrook 2008] Stayrook, K.R.; Rogers, P.M.; Savkur, R.S.; Wang, Y.; Su, C.; Varga, G.; Bu, X.; Wei, T.; Nagpal, S.; Liu, X.S.; Burris, T.P. Regulation of human 3 alpha-hydroxysteroid dehydrogenase (AKR1C4) expression by the liver X receptor alpha (2008), Mol. Pharmacol., 73, 607-612.
[Meyer 2008] Meyer, L.; Venard, C.; Schaeffer, V.; Patte-Mensah, C.; Mensah-Nyagan, A.G. The biological activity of 3alpha-hydroxysteroid oxido-reductase in the spinal cord regulates thermal and mechanical pain thresholds after sciatic nerve injury (2008), Neurobiol. Dis., 30, 30-41.
[Hwang 2009] Hwang, C.C.; Hsu, C.N.; Huang, T.J.; Chiou, S.J.; Hong, Y.R. Interactions across the interface contribute the stability of homodimeric 3alpha-hydroxysteroid dehydrogenase/carbonyl reductase (2009), Arch. Biochem. Biophys., 490, 36-41.
[Chang 2009] Chang, Y.H.; Huang, T.J.; Chuang, L.Y.; Hwang, C.C. Role of S114 in the NADH-induced conformational change and catalysis of 3alpha-hydroxysteroid dehydrogenase/carbonyl reductase from Comamonas testosteroni (2009), Biochim. Biophys. Acta, 1794, 1459-1466.
[Hidai 2009] Hidai, C.; Kitano, H.; Kokubun, S. The Del1 deposition domain can immobilize 3alpha-hydroxysteroid dehydrogenase in the extracellular matrix without interfering with enzymatic activity (2009), Bioprocess Biosyst. Eng., 32, 569-573.
[Xiong 2009a] Xiong, G.; Draus, E.; Luo, Y.; Maser, E. 3alpha-Hydroxysteroid dehydrogenase/carbonyl reductase as a tool for isolation and characterization of a new marine steroid degrading bacterial strain (2009), Chem. Biol. Interact., 178, 206-210.
[Xiong 2009b] Xiong, G.; Luo, Y.; Jin, S.; Maser, E. Cis- and trans-regulatory elements of 3alpha-hydroxysteroid dehydrogenase/carbonyl reductase as biosensor system for steroid determination in the environment (2009), Chem. Biol. Interact., 178, 215-220.
[Chang 2010] Chang, Y.H.; Wang, C.Z.; Chiu, C.C.; Chuang, L.Y.; Hwang, C.C. Contributions of active site residues to cofactor binding and catalysis of 3alpha-hydroxysteroid dehydrogenase/carbonyl reductase (2010), Biochim. Biophys. Acta, 1804, 235-241.
[Mundaca 2012] Mundaca, R.A.; Moreno-Guzman, M.; Eguilaz, M.; Yanez-Sedeno, P.; Pingarron, J.M. Enzyme biosensor for androsterone based on 3alpha-hydroxysteroid dehydrogenase immobilized onto a carbon nanotubes/ionic liquid/NAD+ composite electrode (2012), Talanta, 99, 697-702.
[Zhang 2014] Zhang, B.; Zhu, D.; Hu, X.; Zhou, M.; Shang, P.; Lin, S. Human 3-alpha hydroxysteroid dehydrogenase type 3 (3alpha-HSD3): The V54L mutation restricting the steroid alternative binding and enhancing the 20alpha-HSD activity (2014), J. Steroid Biochem. Mol. Biol., 141, 135-143.
[Zhang 2016] Zhang, B.; Hu, X.; Wang, X.; Theriault, J.; Zhu, D.; Shang, P.; Labrie, F.; Lin, S. Human 3alpha-hydroxysteroid dehydrogenase type 3: structural clues of 5alpha-DHT reverse binding and enzyme down-regulation decreasing MCF7 cell growth (2016), Biochem. J., 473, 1037-1046.
[Yang 2015] Yang, H.; Fang, Y.; Wang, Z.; Zhang, L. One step affinity recovery of 3alpha-hydroxysteroid dehydrogenase from cloned Escherichia coli (2015), J. Chromatogr. B, 991, 79-84.
[Yunes 2015] Yunes, R.; Casas, S.; Gaglio, E.; Cabrera, R. Progesterone exerts a neuromodulatory effect on turning behavior of hemiparkinsonian male rats: expression of 3alpha-hydroxysteroid oxidoreductase and allopregnanolone as suggestive of GABA A receptors involvement (2015), Parkinsons Dis., 2015, 431690.
[Hwang 2013] Hwang, C.C.; Chang, Y.H.; Lee, H.J.; Wang, T.P.; Su, Y.M.; Chen, H.W.; Liang, P.H. The catalytic roles of P185 and T188 and substrate-binding loop flexibility in 3alpha-hydroxysteroid dehydrogenase/carbonyl reductase from Comamonas testosteroni (2013), PLoS ONE, 8, e63594.
[Chen 2015] Chen, J.; Gao, X.; Hong, L.; Ma, L.; Li, Y. Expression, purification and functional characterization of a novel 3alpha-hydroxysteroid dehydrogenase from Pseudomonas aeruginosa (2015), Protein Expr. Purif., 115, 102-108.
[Shiota 2018] Shiota, A.; Inaba, S.; Oda, M. Effects of active site residues of 3alpha-hydroxysteroid dehydrogenase from Pseudomonas sp. b-0831 on its catalysis and cofactor binding (2018), Biosci. Biotechnol. Biochem., 82, 1702-1707 .
[Hwang 2017] Hwang, C.C.; Chang, P.R.; Wang, T.P. Contribution of remote substrate binding energy to the enzymatic rate acceleration for 3alpha-hydroxysteroid dehydrogenase/carbonyl reductase (2017), Chem. Biol. Interact., 276, 133-140 .
[Hwang 2019] Hwang, C.C.; Chang, P.R.; Hsieh, C.L.; Chou, Y.H.; Wang, T.P. Thermodynamic analysis of remote substrate binding energy in 3alpha-hydroxysteroid dehydrogenase/carbonyl reductase catalysis (2019), Chem. Biol. Interact., 302, 183-189 .
[Wu 2017] Wu, Y.; Li, L.; Zhou, S.; Shen, Q.; Lin, H.; Zhu, Q.; Sun, J.; Ge, R.S. Apigenin inhibits rat neurosteroidogenic 5alpha-reductase 1 and 3alpha-hydroxysteroid dehydrogenase (2017), Neurochem. Int., 110, 84-90 .
[Guo 2017] Guo, J.; Li, L.; Zhou, S.; Su, Y.; Li, X.; Sun, J.; Ge, R.S. Butylated hydroxyanisole alters rat 5alpha-reductase and 3alpha-hydroxysteroid dehydrogenase Implications for influences of neurosteroidogenesis (2017), Neurosci. Lett., 653, 132-138 .